Curated chemical-gene interactions, Comparative Toxicogenomics Database (part 1 of 2)
Organism: Homo sapiens

The compound results in increased expression of protein:
- ALDOA, ANXA3, ATP5PD, C1QBP, CFL1, CS, CTSD, EEF1A1, GAPDH, H1-5, HSP90AB1, HSP90B1, HSPA5, HSPA6, HSPA9, LMNA, MARCKS, NUCLEOLIN, PHB1, PKM, POTEF, POTEKP, PRDX3, RACK1, RPSA, RUVBL1, SHMT2, SLC25A5, SLC25A6, SSBP1, TUFM, VDAC1 (PMID 24675778)
- HIF1A (PMID 19410601)
- INS (PMID 18645345)

The compound results in decreased expression of protein:
- ACTBL2, PDIA3, POTEI, SEPTIN9, TUBB (PMID 24675778)
- BAX (PMID 19410601)
- BCL2 (PMID 17603292)
- PCMT1 (PMID 24631677)
- PRL (PMID 8532072)

The compound results in increased activity of protein:
- CASP3, CASP7 (PMID 19410601)
- DRD1 (PMID 31323226)
- MTR (PMID 14745455)
- SLC6A3 (PMID 33785354)

The compound affects the expression of protein:
- ACTB, PLD3, VDAC2 (PMID 24675778)

The compound results in decreased activity of protein:
- CYP2D6, CYP3A4 (PMID 18420780)
- SLC18A2 (PMID 15475732)

The compound analog results in decreased activity of protein:
- GSTA1, GSTM1, GSTP1 (PMID 8131222)

The compound results in increased cleavage of protein:
- CASP3, PARP1 (PMID 15198987)

The compound affects the localization of protein:
- DRD1 (PMID 15985612)
- SLC6A3 (PMID 20875051)

The compound results in decreased phosphorylation of protein:
- MTOR, RPS6KB1 (PMID 19410601)

The compound results in increased expression of mRNA:
- PRKN (PMID 16987221)
- SLC25A14 (PMID 20600837)

The compound results in increased secretion of protein:
- INS (PMID 18645345)

The compound results in increased phosphorylation of protein:
- JUN (PMID 15198987)

The compound results in decreased expression of mRNA:
- PCMT1 (PMID 24631677)

The compound binds to protein:
- SLC18A2 (PMID 7912402)

The compound binds to protein mutant form:
- SOD1 (PMID 23612299)

Interactions in context:
- Clozapine inhibits the reaction [the compound promotes the reaction [AGT protein results in increased secretion of Aldosterone]] (PMID 11549694)
- Clozapine promotes the reaction [Raclopride promotes the reaction [the compound promotes the reaction [AGT protein results in increased secretion of Aldosterone]]] (PMID 11549694)
- the compound promotes the reaction [AGT protein results in increased secretion of Aldosterone] (PMID 11549694)
- Raclopride inhibits the reaction [the compound promotes the reaction [AGT protein results in increased secretion of Aldosterone]] (PMID 11549694)
- Raclopride promotes the reaction [the compound promotes the reaction [AGT protein results in increased secretion of Aldosterone]] (PMID 11549694)
- the compound promotes the reaction [DRD2 protein affects the localization of ARRB1 protein] (PMID 31024316)
- GRK2 protein promotes the reaction [the compound promotes the reaction [DRD2 protein affects the localization of ARRB1 protein]] (PMID 31024316)
- the compound promotes the reaction [DRD2 protein affects the localization of ARRB2 protein] (PMID 31024316)
- GRK2 protein promotes the reaction [the compound promotes the reaction [DRD2 protein affects the localization of ARRB2 protein]] (PMID 31024316)
- [the compound results in increased expression of HIF1A protein] which results in increased expression of BBC3 mRNA (PMID 19410601)
- [the compound results in increased expression of HIF1A protein] which results in increased expression of BBC3 protein (PMID 19410601)
- polydatin inhibits the reaction [the compound results in decreased expression of BCL2 protein] (PMID 28980048)
- Resveratrol inhibits the reaction [the compound results in decreased expression of BCL2 protein] (PMID 17603292)
- [the compound results in increased expression of HIF1A protein] which results in increased expression of BNIP3 mRNA (PMID 19410601)
- [the compound results in increased expression of HIF1A protein] which results in increased expression of BNIP3 protein (PMID 19410601)
- CALY protein results in decreased secretion of the compound (PMID 30753204)
- Acetylcysteine inhibits the reaction [the compound results in increased activity of and results in increased cleavage of CASP3 protein] (PMID 17136323)
- [the compound co-treated with Zinc deficiency] results in increased activity of CASP3 protein (PMID 23377617)
- the compound results in increased activity of and results in increased cleavage of CASP3 protein (PMID 17136323)
- the compound results in increased cleavage of and results in increased activity of CASP3 protein (PMID 17603292)
- PRKN protein inhibits the reaction [the compound results in increased cleavage of CASP3 protein] (PMID 15198987)
- Resveratrol inhibits the reaction [the compound results in increased cleavage of and results in increased activity of CASP3 protein] (PMID 17603292)
- Acetylcysteine inhibits the reaction [the compound results in increased activity of and results in increased cleavage of CASP7 protein] (PMID 17136323)
- the compound results in increased activity of and results in increased cleavage of CASP7 protein (PMID 17136323)
- CAT protein inhibits the reaction [N-Methyl-3,4-methylenedioxyamphetamine results in decreased abundance of the compound] (PMID 11435997)
- 3,4-methylenedioxyethamphetamine inhibits the reaction [COMT protein results in increased methylation of the compound] (PMID 19462939)
- COMT protein results in increased methylation of the compound (PMID 11160877)
- [entacapone results in decreased activity of COMT protein] which results in increased abundance of the compound (PMID 12898346)
- N-methyl-1-(1,3-benzodioxol-5-yl)-2-butanamine inhibits the reaction [COMT protein results in increased methylation of the compound] (PMID 19462939)
- [Tolcapone results in decreased activity of COMT protein] which results in increased abundance of the compound (PMID 11248589, 12898346, 7566641)
- the compound inhibits the reaction [Tetrachlorodibenzodioxin results in increased activity of CYP1A1 protein] (PMID 18493746)
- CYP2D6 protein results in increased abundance of the compound (PMID 26763401)
- [CYP2D6 protein results in increased metabolism of Tyramine] which results in increased abundance of the compound (PMID 26763401)
- DISC1 protein modified form results in increased uptake of and affects the metabolism of the compound (PMID 26754951)
- the compound binds to and results in increased activity of DRD1 protein (PMID 15985612)
- SCH 23390 inhibits the reaction [the compound affects the localization of DRD1 protein] (PMID 15985612)
- SCH 23390 inhibits the reaction [the compound results in increased activity of DRD1 protein] (PMID 15985612, 22292096, 31323226)
- [the compound co-treated with DRD2 protein alternative form] results in increased activity of RHOA protein (PMID 27717053)
- [the compound co-treated with Raclopride] promotes the reaction [the compound binds to DRD2 protein] (PMID 19439595)
- Butaclamol inhibits the reaction [the compound results in increased activity of DRD3 protein] (PMID 31323226)
- the compound binds to and results in increased activity of DRD3 protein (PMID 30102254, 31323226)
- Endocannabinoids promotes the reaction [the compound binds to and results in increased activity of DRD3 protein] (PMID 30102254)
- Clozapine inhibits the reaction [the compound results in increased activity of DRD4 protein] (PMID 31323226)
- the compound binds to and results in increased activity of DRD4 protein (PMID 30102254, 31323226)
- Endocannabinoids inhibits the reaction [the compound binds to and results in increased activity of DRD4 protein] (PMID 30102254)
- the compound promotes the reaction [TNF protein results in increased expression of F3 mRNA] (PMID 20118172)
- 6-hydroxy-2,5,7,8-tetramethylchroman-2-carboxylic acid inhibits the reaction [[the compound co-treated with SLC6A3 protein] results in increased expression of FOS protein] (PMID 12112414)
- bisindolylmaleimide I inhibits the reaction [[the compound co-treated with SLC6A3 protein] results in increased expression of FOS protein] (PMID 12112414)
- Bupropion inhibits the reaction [[the compound co-treated with SLC6A3 protein] results in increased expression of FOS mRNA] (PMID 12112414)
- Bupropion inhibits the reaction [[the compound co-treated with SLC6A3 protein] results in increased expression of FOS protein] (PMID 12112414)
- Cocaine inhibits the reaction [[the compound co-treated with SLC6A3 protein] results in increased expression of FOS mRNA] (PMID 12112414)
- Cocaine inhibits the reaction [[the compound co-treated with SLC6A3 protein] results in increased expression of FOS protein] (PMID 12112414)
- [the compound co-treated with SLC6A3 protein] results in increased expression of FOS mRNA (PMID 12112414)
- [the compound co-treated with SLC6A3 protein] results in increased expression of FOS protein (PMID 12112414)
- Methylphenidate inhibits the reaction [[the compound co-treated with SLC6A3 protein] results in increased expression of FOS mRNA] (PMID 12112414)
- Methylphenidate inhibits the reaction [[the compound co-treated with SLC6A3 protein] results in increased expression of FOS protein] (PMID 12112414)
- the compound promotes the reaction [Zinc deficiency results in increased cleavage of GCLC protein] (PMID 23377617)
- GDNF protein inhibits the reaction [Oxidopamine results in decreased secretion of the compound] (PMID 12213621)
- Acetylcysteine inhibits the reaction [the compound results in increased expression of HIF1A protein] (PMID 19410601)
- [the compound results in increased expression of HIF1A protein] which results in increased expression of and results in increased phosphorylation of TP53 protein (PMID 19410601)
- [the compound results in increased expression of HIF1A protein] which results in increased expression of TP53 protein (PMID 19410601)
- HMOX1 protein inhibits the reaction [1-Methyl-4-phenylpyridinium results in decreased abundance of the compound] (PMID 18799798)
- [SNCA protein co-treated with the compound] results in increased expression of HMOX1 protein (PMID 21735318)
- [SNCA protein co-treated with Paraquat co-treated with the compound] results in increased expression of HMOX1 protein (PMID 21735318)
- the compound binds to and results in increased activity of [HTR3A protein binds to HTR3A protein] (PMID 17360702)
- the compound binds to and results in increased activity of [HTR3A protein binds to HTR3B protein] (PMID 17360702)
- the compound promotes the reaction [Metoclopramide results in increased expression of INS protein] (PMID 18645345)
- PRKN protein inhibits the reaction [the compound results in increased phosphorylation of JUN protein] (PMID 15198987)
- LRRK2 mutant form results in increased susceptibility to [the compound co-treated with SLC6A3 protein] (PMID 23628791)
- 3,4-Methylenedioxyamphetamine inhibits the reaction [MAOA protein results in decreased amination of the compound] (PMID 26721607)
- MAOA protein results in decreased amination of the compound (PMID 26721607)
- N-Methyl-3,4-methylenedioxyamphetamine inhibits the reaction [MAOA protein results in decreased amination of the compound] (PMID 26721607)
- 1-(8-bromobenzo(1,2-b;4,5-b')difuran-4-yl)-2-aminopropane inhibits the reaction [MAOB protein results in increased degradation of the compound] (PMID 30036687)
- MAOB protein results in decreased amination of the compound (PMID 26721607)
- MAOB protein results in increased degradation of the compound (PMID 30036687)
- N-Methyl-3,4-methylenedioxyamphetamine inhibits the reaction [MAOB protein results in decreased amination of the compound] (PMID 26721607)
- Selegiline inhibits the reaction [MAOB protein results in decreased amination of the compound] (PMID 26721607)
- Selegiline inhibits the reaction [MAOB protein results in increased degradation of the compound] (PMID 30036687)
- the compound results in increased phosphorylation of and results in increased activity of MAPK1 protein (PMID 18977218)
- RGS3 protein affects the reaction [the compound results in increased phosphorylation of and results in increased activity of MAPK1 protein] (PMID 18977218)
- the compound results in increased phosphorylation of and results in increased activity of MAPK3 protein (PMID 18977218)
- RGS3 protein affects the reaction [the compound results in increased phosphorylation of and results in increased activity of MAPK3 protein] (PMID 18977218)
- the compound metabolite promotes the reaction [MAPT protein binds to MAPT protein] (PMID 16180106)
- the compound promotes the reaction [MAPT protein binds to MAPT protein] (PMID 16180106)
- 2-(2-amino-3-methoxyphenyl)-4H-1-benzopyran-4-one inhibits the reaction [the compound results in increased activity of MTR protein] (PMID 14745455)
- 2-(4-morpholinyl)-8-phenyl-4H-1-benzopyran-4-one inhibits the reaction [the compound results in increased activity of MTR protein] (PMID 14745455)
- Ethanol promotes the reaction [the compound results in increased activity of MTR protein] (PMID 14745455)
- Wortmannin inhibits the reaction [the compound results in increased activity of MTR protein] (PMID 14745455)
- the compound promotes the reaction [Zinc deficiency results in increased cleavage of PARP1 protein] (PMID 23377617)
- PRKN protein inhibits the reaction [the compound results in increased cleavage of PARP1 protein] (PMID 15198987)
- Resveratrol inhibits the reaction [the compound results in increased cleavage of PARP1 protein] (PMID 17603292)
- Zinc deficiency promotes the reaction [the compound results in increased cleavage of PARP1 protein] (PMID 23377617)
- 1,3-dimethylthiourea inhibits the reaction [the compound results in decreased expression of PCMT1 mRNA] (PMID 24631677)
- Acetylcysteine inhibits the reaction [the compound results in decreased expression of PCMT1 mRNA] (PMID 24631677)
- Acetylcysteine inhibits the reaction [the compound results in decreased expression of PCMT1 protein] (PMID 24631677)
- PRKN protein inhibits the reaction [the compound results in increased abundance of Reactive Oxygen Species] (PMID 15198987)
- Domperidone inhibits the reaction [the compound results in decreased expression of PRL protein] (PMID 8532072)
- [Raloxifene Hydrochloride co-treated with the compound] results in decreased expression of PRL protein (PMID 30865525)
- SCT protein results in increased metabolism of the compound (PMID 16168596)
- the compound inhibits the reaction [SLC18A1 protein results in increased uptake of Serotonin] (PMID 8245983)
- Heptachlor Epoxide inhibits the reaction [SLC18A2 protein results in increased uptake of the compound] (PMID 10499361)
- N-Methyl-3,4-methylenedioxyamphetamine inhibits the reaction [SLC18A2 protein results in increased uptake of the compound] (PMID 29908239)
- para-methyl-4-methylaminorex inhibits the reaction [SLC18A2 protein results in increased uptake of the compound] (PMID 29908239)
- Reserpine inhibits the reaction [SLC18A2 protein results in increased uptake of the compound] (PMID 29908239)
- SLC18A2 protein results in increased uptake of the compound (PMID 29908239)
- the compound inhibits the reaction [SLC22A16 protein results in increased uptake of Tetraethylammonium] (PMID 15963465)
- SLC22A3 protein results in increased uptake of the compound (PMID 20858707)
- Dactinomycin inhibits the reaction [the compound results in increased expression of SLC25A14 mRNA] (PMID 20600837)
- SLC25A14 protein inhibits the reaction [the compound results in increased abundance of Superoxides] (PMID 20600837)
- SLC25A14 protein results in decreased susceptibility to the compound (PMID 20600837)
- SLC29A4 protein results in increased uptake of the compound (PMID 20858707)
- Desipramine inhibits the reaction [SLC6A2 protein promotes the reaction [the compound results in increased activity of TAAR1 protein]] (PMID 17234900)
- indatraline inhibits the reaction [SLC6A2 protein promotes the reaction [the compound results in increased activity of TAAR1 protein]] (PMID 17234900)
- SLC6A2 protein promotes the reaction [the compound results in increased activity of TAAR1 protein] (PMID 17234900)
- 2-(3-methoxyphenyl)-2-(ethylamino)cyclohexanone inhibits the reaction [SLC6A3 protein results in increased uptake of the compound] (PMID 31009648)
- 4-fluoroamphetamine inhibits the reaction [SLC6A3 protein results in increased uptake of the compound] (PMID 31009648)
- 4-methylaminorex inhibits the reaction [SLC6A3 protein results in increased uptake of the compound] (PMID 30776375)
- Amphetamine inhibits the reaction [SLC6A3 protein mutant form results in increased export of the compound] (PMID 18614672)
- Amphetamine inhibits the reaction [SLC6A3 protein results in increased uptake of the compound] (PMID 31009648)
- Benztropine inhibits the reaction [SLC6A3 protein results in increased uptake of the compound] (PMID 17250655)
- Bupropion inhibits the reaction [SLC6A3 protein mutant form results in decreased import of the compound] (PMID 27555326)
- Bupropion inhibits the reaction [SLC6A3 protein results in increased uptake of the compound] (PMID 31009648)
- Bupropion promotes the reaction [SLC6A3 protein results in increased import of the compound] (PMID 27555326)
- Butyrates inhibits the reaction [Cocaine inhibits the reaction [SLC6A3 protein results in increased uptake of the compound]] (PMID 17250655)
- Butyrates inhibits the reaction [Mazindol inhibits the reaction [SLC6A3 protein results in increased uptake of the compound]] (PMID 17250655)
- Citalopram inhibits the reaction [SLC6A3 protein results in increased uptake of the compound] (PMID 31009648)
- Cocaine inhibits the reaction [the compound results in increased activity of SLC6A3 protein] (PMID 33785354)
- Cocaine inhibits the reaction [SLC6A3 protein results in increased uptake of the compound] (PMID 17250655, 31009648)
- decamethrin inhibits the reaction [SLC6A3 protein results in increased uptake of the compound] (PMID 16005927)
- Dextroamphetamine inhibits the reaction [SLC6A3 protein results in increased uptake of the compound] (PMID 30776375)
- Fluoxetine inhibits the reaction [SLC6A3 protein results in increased uptake of the compound] (PMID 31009648)
- Ibogaine inhibits the reaction [SLC6A3 protein mutant form results in decreased import of the compound] (PMID 27555326)
- Ibogaine promotes the reaction [SLC6A3 protein results in increased import of the compound] (PMID 27555326)
- indatraline inhibits the reaction [SLC6A3 protein promotes the reaction [the compound results in increased activity of TAAR1 protein]] (PMID 17234900)
- Ketamine inhibits the reaction [SLC6A3 protein results in increased uptake of the compound] (PMID 31009648)
- Mazindol inhibits the reaction [SLC6A3 protein results in increased uptake of the compound] (PMID 17250655)
- Melitten inhibits the reaction [SLC6A3 protein results in increased uptake of the compound] (PMID 20969853)
- Methylphenidate inhibits the reaction [SLC6A3 protein mutant form results in increased export of the compound] (PMID 18614672)
- Methylphenidate inhibits the reaction [SLC6A3 protein promotes the reaction [the compound results in increased activity of TAAR1 protein]] (PMID 17234900)
- Methylphenidate inhibits the reaction [SLC6A3 protein results in increased uptake of the compound] (PMID 31009648)
- N-Methyl-3,4-methylenedioxyamphetamine inhibits the reaction [SLC6A3 protein results in increased uptake of the compound] (PMID 29908239, 30776375, 31009648)
- Nomifensine inhibits the reaction [SLC6A3 protein results in increased uptake of the compound] (PMID 20875051)
- para-methyl-4-methylaminorex inhibits the reaction [SLC6A3 protein results in increased uptake of the compound] (PMID 30776375)
- Permethrin inhibits the reaction [SLC6A3 protein results in increased uptake of the compound] (PMID 16005927)
- SLC6A3 protein mutant form results in decreased import of the compound (PMID 27555326)
- SLC6A3 protein mutant form results in increased export of the compound (PMID 18614672)
- [SLC6A3 protein polymorphism affects the susceptibility to 2-(3-methoxyphenyl)-2-(ethylamino)cyclohexanone] which affects the uptake of the compound (PMID 31009648)
- [SLC6A3 protein polymorphism affects the susceptibility to Bupropion] which affects the uptake of the compound (PMID 31009648)
- [SLC6A3 protein polymorphism affects the susceptibility to Citalopram] which affects the uptake of the compound (PMID 31009648)

Compound: Dopamine (MeSH D004298)
